Pathway: 2-deoxy-D-ribose 1-phosphate degradation
Organism: Trichormus variabilis (strain ATCC 29413 / PCC 7937) (Anabaena variabilis)

Class: Carbohydrate degradation

Sub-pathway: D-glyceraldehyde 3-phosphate and acetaldehyde from 2-deoxy-alpha-D-ribose 1-phosphate
Step 2 of 2: Deoxyribose-phosphate aldolase, gene deoC (Ava_0730), UniProt Q3MF82, EC 4.1.2.4
  2-deoxy-D-ribose 5-phosphate = D-glyceraldehyde 3-phosphate + acetaldehyde [RHEA:12821]
  Location: Cytoplasm
  Evidence for the pathway: by sequence model
